Compound: 16beta-Hydroxysteroid
KEGG compound C03050

Properties:
* Formula: C19H32O2
* Exact mass: 292.2402
* Mol weight: 292.46

Reactions:
* 16alpha-Hydroxysteroid <=> 16beta-Hydroxysteroid (R03228, EC 5.1.99.2)

Comment:
* Generic compound in reaction hierarchy

Cross-references:
* PubChem: 5953
* ChEBI: 17354
* NIKKAJI: J2.740.495B
